Organism: Macaca mulatta
Specific function: G-protein coupled receptor for 5-hydroxytryptamine (serotonin). Also functions as a receptor for various drugs and psychoactive substances, including mescaline, psilocybin, 1-(2,5-dimethoxy-4-iodophenyl)-2-aminopropane (DOI) and lysergic acid diethylamide (LSD). Ligand binding causes a conformation change that triggers signaling via guanine nucleotide-binding proteins (G proteins) and modulates the activity of down-stream effectors. Beta-arrestin family members inhibit signaling via G proteins and mediate activation of alternative signaling pathways. Signaling activates phospholipase C and a phosphatidylinositol-calcium second messenger system that modulates the activity of phosphatidylinositol 3-kinase and promotes the release of Ca(2+) ions from intracellular stores. Affects neural activity, perception, cognition and mood. Plays a role in the regulation of behavior, including responses to anxiogenic situations and psychoactive substances. Plays a role in intestinal smooth muscle contraction, and may play a role in arterial vasoconstriction (By similarity).
Domains: 7tm_1 (PF00001)

Associated metabolites
mescaline

Pathways
Calcium signaling pathway (map04020); Gap junction (map04540); Inflammatory mediator regulation of TRP channels (map04750); Neuroactive ligand-receptor interaction (map04080); Serotonergic synapse (map04726)

Gene Ontology
Biological process: behavior; phosphatidylinositol 3-kinase signaling; positive regulation of fat cell differentiation; positive regulation of ERK1 and ERK2 cascade; positive regulation of kinase activity; release of sequestered calcium ion into cytosol; positive regulation of glycolysis; positive regulation of peptidyl-tyrosine phosphorylation; protein localization to cytoskeleton; positive regulation of phosphatidylinositol biosynthetic process; response to drug; activation of phospholipase C activity
Cellular component: presynapse; G protein-coupled serotonin receptor complex; integral to plasma membrane; dendrite; axon; caveola; cytoplasmic vesicle
Molecular function: Gq/11-coupled serotonin receptor activity; 1-(4-iodo-2,5-dimethoxyphenyl)propan-2-amine binding; identical protein binding; serotonin binding

References
PMID 7794950

Protein: 5-hydroxytryptamine receptor 2A (gene HTR2A, UniProt P50128, HMDBP13903); also called 5-HT-2, 5-HT-2A, Serotonin receptor 2A